n-THgtg3 (MGI:MGI:4413893)
GO-CAM causal activity model. Organism: Mus musculus.

Annotated activities:
- n-THgtg3 acts causally upstream of or within translational elongation [PMID 3641049]
- n-THgtg3 has triplet codon-amino acid adaptor activity [PMID 3641049]
Other statements:
- n-THgtg3 has no recorded location [GO_REF:0000015]